Organism: Homo sapiens
Source: CollecTRI2
Regulator class: DNA-binding transcription factor
Content: signed links from curated resources and from text mining of abstracts (ExTRI2); counts in brackets are statements of an increase or a decrease

Activated targets (7):
- CCND1 (cyclin D1): ExTRI2; PMID 35541982
- CDK2 (cyclin dependent kinase 2): ExTRI2; PMID 35541982
- ISL1 (ISL LIM homeobox 1): ExTRI2; PMID 28648899
- NANOG (Nanog homeobox): ExTRI2; PMID 21495212
- SOD2 (superoxide dismutase 2): ExTRI2 (3 up, 0 down); PMID 21633967
- STAT3 (signal transducer and activator of transcription 3): ExTRI2 (4 up, 0 down); PMID 21633967, 26342546
- UCA1 (urothelial cancer associated 1): ExTRI2 (2 up, 0 down); PMID 34733326

Repressed targets (16):
- F2R (coagulation factor II thrombin receptor): ExTRI2; PMID 10862737
- PHOX2B (paired like homeobox 2B): ExTRI2; PMID 21453680
- DEAF1 (DEAF1 transcription factor): ExTRI2; PMID 16467535
- ODC1 (ornithine decarboxylase 1): ExTRI2; PMID 32055024
- HTR1A (5-hydroxytryptamine receptor 1A): ExTRI2, GEREDB, NTNU Curated (0 up, 7 down); PMID 16467535, 15534042, 18499474, 22826341, 18639564, 21619616, 19428959
- HES1 (hes family bHLH transcription factor 1): ExTRI2; PMID 32055024
- ASCL1 (achaete-scute family bHLH transcription factor 1): ExTRI2, SIGNOR, Pavlidis2021 (0 up, 18 down); PMID 30030829, 17006542, 22735158, 24548083, 21495212, 22714260, 24850276, 37640551 and 4 more
- CDKN1A (cyclin dependent kinase inhibitor 1A): ExTRI2; PMID 35541982
- LDHA (lactate dehydrogenase A): ExTRI2; PMID 32055024
- FBXW7 (F-box and WD repeat domain containing 7): ExTRI2 (0 up, 3 down); PMID 33496006, 24899581, 23776410
- EVL (Enah/Vasp-like): ExTRI2; PMID 28344005
- NEUROG1 (neurogenin 1): ExTRI2, SIGNOR, GEREDB, NTNU Curated (0 up, 4 down); PMID 30030829, 10804175
- ATOH1 (atonal bHLH transcription factor 1): ExTRI2, SIGNOR, Pavlidis2021 (0 up, 7 down); PMID 30030829, 26932672, 11545143, 11425898, 20433915, 12208538
- SLC16A1 (solute carrier family 16 member 1): ExTRI2; PMID 27873367
- NEUROG2 (neurogenin 2): ExTRI2, SIGNOR (0 up, 5 down); PMID 30030829, 18579678, 20431123, 25100656
- IL12A (interleukin 12A): ExTRI2; PMID 21402701

Targets with no sign in the literature, given a negative sign by the database's default rules (4):
- SOX9 (SRY-box transcription factor 9): ExTRI2; PMID 27160681
- HMGA1 (high mobility group AT-hook 1): ExTRI2; PMID 30227160
- HMGA2 (high mobility group AT-hook 2): ExTRI2; PMID 30227160
- HES6 (hes family bHLH transcription factor 6): ExTRI2; PMID 25560400

Regulator: HES5 (hes family bHLH transcription factor 5)
